Target: KIAA0408
Organism: Homo sapiens
Identifier: Q6ZU52
Protein name: Uncharacterized protein KIAA0408

Regulation collected from pathway and interaction resources:
- AR (Androgen receptor) regulates transcription of KIAA0408 [HTRIdb; PMID 20610535]
- E2F4 (Transcription factor E2F4) regulates transcription of KIAA0408 [HTRIdb; PMID 17531812]
- FOXP3 (Forkhead box protein P3) regulates transcription of KIAA0408 [HTRIdb; PMID 20554955]
- Binding partners, no direction known: ABI3 [HPRD, HuRI, IntAct, SPIKE; PMID 16189514, 32296183]; AP2B1 [HPRD, SPIKE; PMID 16189514]; BEGAIN [HPRD, SPIKE; PMID 16189514]; CARD9 [HPRD, SPIKE; PMID 16189514]; CCDC85B [HPRD, SPIKE; PMID 16189514]; CEP72 [HPRD, SPIKE; PMID 16189514]; GFAP [HPRD, IntAct, SPIKE; PMID 16189514, 31515488, 32814053]; HOOK2 [HPRD, SPIKE; PMID 16189514]; KRT15 [HPRD, SPIKE; PMID 16189514]; MAGEA11 [HPRD, SPIKE; PMID 16189514]; MDFI [HPRD, SPIKE; PMID 16189514, 16713569]; PHF1 [HuRI, IntAct; PMID 32296183]; POLR3C [HuRI, IntAct; PMID 32296183]; SFN [HPRD, SPIKE; PMID 16189514]; SORBS3 [HPRD, IntAct, SPIKE; PMID 16189514, 25416956]; TEX11 [HPRD, SPIKE; PMID 16189514, 16713569]; TRAF2 [HPRD, SPIKE; PMID 16189514, 16713569]; TRIM37 [HPRD, SPIKE; PMID 16189514, 16713569]; VIM [HPRD, IntAct, SPIKE; PMID 16189514, 32814053]; YWHAG [HPRD, SPIKE; PMID 16189514]

Intercellular roles and location: intracellular